MNXR174555: Mg2+-ATPase

Reaction: H(+) (MNXM1) [side 1] + ADP (MNXM40333) [side 1] + 1-(9Z)-octadecenoyl-2-hexadecanoyl-sn-glycero-3-phosphate (MNXM66662) [side 2] + phosphate (MNXM9) [side 1] = ATP (MNXM3) [side 1] + 1-(9Z)-octadecenoyl-2-hexadecanoyl-sn-glycero-3-phosphate (MNXM66662) [side 1] + H2O (WATER) [side 1]
Mass and charge balanced. Transport between compartments.
Compounds:
- H(+) (MNXM1; mnx:PROTON), H, charge 1, SMILES [H+]
- ADP (MNXM40333; chebi:456216), C10H12N5O10P2, charge -3, SMILES NC1=NC=NC2=C1N=CN2[C@@H]1O[C@H](COP(=O)([O-])OP(=O)([O-])[O-])[C@@H](O)[C@H]1O
- 1-(9Z)-octadecenoyl-2-hexadecanoyl-sn-glycero-3-phosphate (MNXM66662; chebi:74551), C37H69O8P, charge -2, SMILES CCCCCCCC/C=C\CCCCCCCC(=O)OC[C@H](COP(=O)([O-])[O-])OC(=O)CCCCCCCCCCCCCCC
- phosphate (MNXM9; chebi:43474), HO4P, charge -2, SMILES [H]OP(=O)([O-])[O-]
- ATP (MNXM3; chebi:30616), C10H12N5O13P3, charge -4, SMILES NC1=NC=NC2=C1N=CN2[C@@H]1O[C@H](COP(=O)([O-])OP(=O)([O-])OP(=O)([O-])[O-])[C@@H](O)[C@H]1O
- H2O (WATER; mnx:WATER), H2O, charge 0, SMILES [H]O[H]
EC numbers: 3.6.3.1 (Transferred entry: 7.6.2.1)

The same reaction in each source database:
- ModelSEED rxn18228 (Mg2+-ATPase; 3.6.3.1-RXN.ce.metaexp.CPD-8264_CPD-8264; ATP phosphohydrolase (phospholipid-flipping); aminophospholipid-transporting ATPase; flippase; phospholipid-translocating ATPase): H2O [inside] + ATP [inside] + 1-(9Z-octadecenoyl)-2-hexadecanoyl-sn-glycero-3-phosphate [inside] = ADP [inside] + Phosphate [inside] + H+ [inside] + 1-(9Z-octadecenoyl)-2-hexadecanoyl-sn-glycero-3-phosphate [outside]
